Curated chemical-gene interactions, Comparative Toxicogenomics Database (part 1 of 2)
Organism: Rattus norvegicus

The compound results in decreased expression of protein:
- Il10, Il6, Lep (PMID 25051504)

The compound affects the expression of mRNA:
- Ccl2 (PMID 25051504)

The compound affects the expression of protein:
- Ccl5 (PMID 25051504)

The compound results in increased expression of mRNA:
- Cyp2e1 (PMID 27334974)

The compound results in decreased expression of mRNA:
- Il1b (PMID 25051504)

The compound results in increased expression of protein:
- Lamp2 (PMID 19063910)

Interactions in context:
- [Isoniazid co-treated with Rifampin co-treated with Pyrazinamide co-treated with the compound] affects the expression of ABCC2 protein (PMID 35835356)
- [Isoniazid co-treated with Rifampin co-treated with Pyrazinamide co-treated with the compound] results in increased expression of ACSL4 protein (PMID 36878459)
- [Isoniazid co-treated with Rifampin co-treated with Pyrazinamide co-treated with the compound] results in increased expression of CASP3 (PMID 35835356)
- [Isoniazid co-treated with Rifampin co-treated with Pyrazinamide co-treated with the compound] results in decreased expression of CAT protein (PMID 36878459)
- [isoniazid, pyrazinamide, rifampin drug combination co-treated with the compound] results in decreased activity of CAT protein (PMID 34118364)
- the compound results in increased expression of and affects the localization of CTSD protein (PMID 19063910)
- N,N,N',N'-tetrakis(2-pyridylmethyl)ethylenediamine inhibits the reaction [the compound results in increased expression of and affects the localization of CTSD protein] (PMID 19063910)
- [Isoniazid co-treated with Rifampin co-treated with the compound co-treated with Pyrazinamide] results in increased expression of CYP2C23 mRNA (PMID 27919644)
- [Methionine co-treated with Thiamine co-treated with Niacinamide co-treated with alpha-Tocopherol co-treated with Zinc] inhibits the reaction [[Isoniazid co-treated with Rifampin co-treated with the compound co-treated with Pyrazinamide] results in increased expression of CYP2C23 mRNA] (PMID 27919644)
- the compound results in increased expression of and results in increased activity of CYP2E1 protein (PMID 27334974)
- [Isoniazid co-treated with Rifampin co-treated with the compound co-treated with Pyrazinamide] results in increased activity of CYP2E1 protein (PMID 27919644)
- [Isoniazid co-treated with Rifampin co-treated with the compound co-treated with Pyrazinamide] results in increased expression of CYP2E1 mRNA (PMID 27919644)
- [Methionine co-treated with Thiamine co-treated with Niacinamide co-treated with alpha-Tocopherol co-treated with Zinc] inhibits the reaction [[Isoniazid co-treated with Rifampin co-treated with the compound co-treated with Pyrazinamide] results in increased activity of CYP2E1 protein] (PMID 27919644)
- [Methionine co-treated with Thiamine co-treated with Niacinamide co-treated with alpha-Tocopherol co-treated with Zinc] inhibits the reaction [[Isoniazid co-treated with Rifampin co-treated with the compound co-treated with Pyrazinamide] results in increased expression of CYP2E1 mRNA] (PMID 27919644)
- Methionine inhibits the reaction [[Isoniazid co-treated with Rifampin co-treated with the compound co-treated with Pyrazinamide] results in increased activity of CYP2E1 protein] (PMID 27919644)
- Methionine inhibits the reaction [[Isoniazid co-treated with Rifampin co-treated with the compound co-treated with Pyrazinamide] results in increased expression of CYP2E1 mRNA] (PMID 27919644)
- [Isoniazid co-treated with Rifampin co-treated with the compound co-treated with Pyrazinamide] results in increased expression of CYP3A2 mRNA (PMID 27919644)
- [Methionine co-treated with Thiamine co-treated with Niacinamide co-treated with alpha-Tocopherol co-treated with Zinc] inhibits the reaction [[Isoniazid co-treated with Rifampin co-treated with the compound co-treated with Pyrazinamide] results in increased expression of CYP3A2 mRNA] (PMID 27919644)
- Methionine inhibits the reaction [[Isoniazid co-treated with Rifampin co-treated with the compound co-treated with Pyrazinamide] results in increased expression of CYP3A2 mRNA] (PMID 27919644)
- [Isoniazid co-treated with Rifampin co-treated with Pyrazinamide co-treated with the compound] results in decreased expression of CYP7A1 protein (PMID 35835356)
- HIF1A protein affects the reaction [[Isoniazid co-treated with Rifampin co-treated with Pyrazinamide co-treated with the compound] results in increased expression of GPT protein] (PMID 36878459)
- [Isoniazid co-treated with Rifampin co-treated with Pyrazinamide co-treated with the compound] results in decreased expression of GPT protein (PMID 35835356)
- [Isoniazid co-treated with Rifampin co-treated with Pyrazinamide co-treated with the compound] results in increased expression of GPT protein (PMID 36878459)
- HIF1A protein affects the reaction [[Isoniazid co-treated with Rifampin co-treated with Pyrazinamide co-treated with the compound] results in decreased expression of GPX4 protein] (PMID 36878459)
- [Isoniazid co-treated with Rifampin co-treated with Pyrazinamide co-treated with the compound] results in decreased expression of GPX4 mRNA (PMID 36878459)
- [Isoniazid co-treated with Rifampin co-treated with Pyrazinamide co-treated with the compound] results in decreased expression of GPX4 protein (PMID 36878459)
- HIF1A protein affects the reaction [[Isoniazid co-treated with Rifampin co-treated with Pyrazinamide co-treated with the compound] results in decreased expression of SLC7A11 protein] (PMID 36878459)
- [Isoniazid co-treated with Rifampin co-treated with Pyrazinamide co-treated with the compound] results in decreased expression of HIF1A mRNA (PMID 36878459)
- [Isoniazid co-treated with Rifampin co-treated with Pyrazinamide co-treated with the compound] results in decreased expression of HIF1A protein (PMID 36878459)
- N,N,N',N'-tetrakis(2-pyridylmethyl)ethylenediamine inhibits the reaction [the compound results in increased expression of LAMP2 protein] (PMID 19063910)
- [efavirenz co-treated with Lamivudine co-treated with Tenofovir] promotes the reaction [[isoniazid, pyrazinamide, rifampin drug combination co-treated with the compound] results in increased activity of MPO protein] (PMID 34118364)
- [isoniazid, pyrazinamide, rifampin drug combination co-treated with the compound] results in increased activity of MPO protein (PMID 34118364)
- [Isoniazid co-treated with Rifampin co-treated with Pyrazinamide co-treated with the compound] affects the expression of NR1H4 (PMID 35835356)
- [Isoniazid co-treated with Rifampin co-treated with Pyrazinamide co-treated with the compound] results in decreased expression of SLC7A11 mRNA (PMID 36878459)
- [Isoniazid co-treated with Rifampin co-treated with Pyrazinamide co-treated with the compound] results in decreased expression of SLC7A11 protein (PMID 36878459)

Effects on cell and tissue processes:
- [Isoniazid co-treated with Rifampin co-treated with Pyrazinamide co-treated with the compound] affects bile acid metabolic process, in Liver (PMID 35835356)
- [Isoniazid co-treated with Rifampin co-treated with Pyrazinamide co-treated with the compound] affects bile acid metabolic process, in Serum (PMID 35835356)
- [[Isoniazid co-treated with Rifampin co-treated with Pyrazinamide co-treated with the compound] affects bile acid metabolic process] which affects the abundance of Bile Acids and Salts, in Liver (PMID 35835356)
- [[Isoniazid co-treated with Rifampin co-treated with Pyrazinamide co-treated with the compound] affects bile acid metabolic process] which affects the abundance of Bile Acids and Salts, in Serum (PMID 35835356)
- ferrostatin-1 inhibits the reaction [[Isoniazid co-treated with Rifampin co-treated with Pyrazinamide co-treated with the compound] results in decreased cellular metabolic process], in Hepatocytes, Cell Line (PMID 36878459)
- [Isoniazid co-treated with Rifampin co-treated with Pyrazinamide co-treated with the compound] results in decreased cellular metabolic process, in Hepatocytes, Cell Line (PMID 36878459)
- [Isoniazid co-treated with Rifampin co-treated with the compound co-treated with Pyrazinamide] results in increased cellular response to DNA damage stimulus, in Testis, Cell Nucleus (PMID 27919644)
- Methionine affects the reaction [[Isoniazid co-treated with Rifampin co-treated with the compound co-treated with Pyrazinamide] results in increased cellular response to DNA damage stimulus], in Testis, Cell Nucleus (PMID 27919644)
- [Methionine co-treated with Thiamine co-treated with Niacinamide co-treated with alpha-Tocopherol co-treated with Zinc] inhibits the reaction [[Isoniazid co-treated with Rifampin co-treated with the compound co-treated with Pyrazinamide] results in increased cellular response to DNA damage stimulus], in Testis, Cell Nucleus (PMID 27919644)
- [Isoniazid co-treated with Rifampin co-treated with the compound co-treated with Pyrazinamide] results in decreased glutathione biosynthetic process, in Testis (PMID 27919644)
- [Methionine co-treated with Thiamine co-treated with Niacinamide co-treated with alpha-Tocopherol co-treated with Zinc] inhibits the reaction [[Isoniazid co-treated with Rifampin co-treated with the compound co-treated with Pyrazinamide] results in decreased glutathione biosynthetic process], in Testis (PMID 27919644)
- Methionine inhibits the reaction [[Isoniazid co-treated with Rifampin co-treated with the compound co-treated with Pyrazinamide] results in decreased glutathione biosynthetic process], in Testis (PMID 27919644)
- erastin promotes the reaction [[[Isoniazid co-treated with Rifampin co-treated with Pyrazinamide co-treated with the compound] affects glutathione metabolic process] which results in decreased abundance of Glutathione], in Hepatocytes, Cell Line (PMID 36878459)
- [the compound affects glutathione metabolic process] which affects the reduction of Glutathione, in Testis (PMID 27334974)
- ferrostatin-1 inhibits the reaction [[[Isoniazid co-treated with Rifampin co-treated with Pyrazinamide co-treated with the compound] affects glutathione metabolic process] which results in decreased abundance of Glutathione], in Hepatocytes, Cell Line (PMID 36878459)
- HIF1A protein affects the reaction [[[Isoniazid co-treated with Rifampin co-treated with Pyrazinamide co-treated with the compound] affects glutathione metabolic process] which results in decreased abundance of Glutathione], in Hepatocytes, Cell Line (PMID 36878459)
- [Isoniazid co-treated with Rifampin co-treated with Pyrazinamide co-treated with the compound] affects glutathione metabolic process, in Liver (PMID 36878459)
- [Isoniazid co-treated with Rifampin co-treated with Pyrazinamide co-treated with the compound] affects glutathione metabolic process, in Hepatocytes, Cell Line (PMID 36878459)
- [[Isoniazid co-treated with Rifampin co-treated with Pyrazinamide co-treated with the compound] affects glutathione metabolic process] which results in decreased abundance of Glutathione, in Liver (PMID 36878459)
- [[Isoniazid co-treated with Rifampin co-treated with Pyrazinamide co-treated with the compound] affects glutathione metabolic process] which results in decreased abundance of Glutathione, in Hepatocytes, Cell Line (PMID 36878459)
- [isoniazid, pyrazinamide, rifampin drug combination co-treated with the compound] results in increased glutathione metabolic process, in Testis (PMID 34118364)
- [[isoniazid, pyrazinamide, rifampin drug combination co-treated with the compound] results in increased glutathione metabolic process] which results in decreased abundance of Glutathione, in Testis (PMID 34118364)
- [efavirenz co-treated with Lamivudine co-treated with Tenofovir] promotes the reaction [[[isoniazid, pyrazinamide, rifampin drug combination co-treated with the compound] results in increased negative regulation of transferase activity] which results in decreased glutathione transferase activity], in Testis (PMID 34118364)
- [[isoniazid, pyrazinamide, rifampin drug combination co-treated with the compound] results in increased negative regulation of transferase activity] which results in decreased glutathione transferase activity, in Testis (PMID 34118364)
- [Isoniazid co-treated with Rifampin co-treated with Pyrazinamide co-treated with the compound] affects iron ion homeostasis, in Liver (PMID 36878459)
- [Isoniazid co-treated with Rifampin co-treated with Pyrazinamide co-treated with the compound] affects iron ion homeostasis, in Hepatocytes, Cell Line (PMID 36878459)
- [[Isoniazid co-treated with Rifampin co-treated with Pyrazinamide co-treated with the compound] affects iron ion homeostasis] which results in increased abundance of Iron, in Liver (PMID 36878459)
- [[Isoniazid co-treated with Rifampin co-treated with Pyrazinamide co-treated with the compound] affects iron ion homeostasis] which results in increased abundance of Iron, in Hepatocytes, Cell Line (PMID 36878459)
- [efavirenz co-treated with Lamivudine co-treated with Tenofovir] promotes the reaction [[[isoniazid, pyrazinamide, rifampin drug combination co-treated with the compound] results in increased positive regulation of oxidoreductase activity] which results in increased lactate dehydrogenase activity], in Testis (PMID 34118364)
- [[isoniazid, pyrazinamide, rifampin drug combination co-treated with the compound] results in increased positive regulation of oxidoreductase activity] which results in increased lactate dehydrogenase activity, in Testis (PMID 34118364)
- [efavirenz co-treated with Lamivudine co-treated with Tenofovir] promotes the reaction [[isoniazid, pyrazinamide, rifampin drug combination co-treated with the compound] results in increased lactate metabolic process], in Testis (PMID 34118364)
- [efavirenz co-treated with Lamivudine co-treated with Tenofovir] promotes the reaction [[[isoniazid, pyrazinamide, rifampin drug combination co-treated with the compound] results in increased lactate metabolic process] which results in increased abundance of Lactic Acid], in Testis (PMID 34118364)
- [isoniazid, pyrazinamide, rifampin drug combination co-treated with the compound] results in increased lactate metabolic process, in Testis (PMID 34118364)
- [[isoniazid, pyrazinamide, rifampin drug combination co-treated with the compound] results in increased lactate metabolic process] which results in increased abundance of Lactic Acid, in Testis (PMID 34118364)
- [[isoniazid, pyrazinamide, rifampin drug combination co-treated with the compound] results in increased negative regulation of oxidoreductase activity] which results in decreased L-iditol 2-dehydrogenase activity, in Testis (PMID 34118364)
- [Isoniazid co-treated with Rifampin co-treated with the compound co-treated with Pyrazinamide] results in increased lipid catabolic process, in Testis (PMID 27919644)
- [Methionine co-treated with Thiamine co-treated with Niacinamide co-treated with alpha-Tocopherol co-treated with Zinc] inhibits the reaction [[Isoniazid co-treated with Rifampin co-treated with the compound co-treated with Pyrazinamide] results in increased lipid catabolic process], in Testis (PMID 27919644)
- Methionine inhibits the reaction [[Isoniazid co-treated with Rifampin co-treated with the compound co-treated with Pyrazinamide] results in increased lipid catabolic process], in Testis (PMID 27919644)
- [Isoniazid co-treated with Rifampin co-treated with Pyrazinamide co-treated with the compound] results in increased lipid droplet formation, in Liver (PMID 35835356, 36878459)

Compound: Ethambutol (MeSH D004977)
